Solute carrier family 10 (Sodium/bile acid cotransporter family), member 4 (gene SLC10A4, UniProt A0JNQ1, BMDBP01643)

Organism: Bos taurus
Type: enzyme
General function: Involved in bile acid:sodium symporter activity

Associated metabolites:
Sodium; trans-Aconitic acid